Disease: Tsukamurella infection
KEGG disease H01050
Category: Bacterial infectious disease

Tsukamurella species are aerobic gram-positive rods from the order Actinomycetales. They have been uncommonly reported as a cause of different human infections, including peritonitis, conjunctivitis, meningitis, tenosynovitis, prosthetic joint infections, cutaneous infections, tuberculosis-like respiratory infection, and catheter-related bloodstream infections.

[Pathogens]
* Tsukamurella paurometabola
* Tsukamurella tyrosinosolvens
* Tsukamurella pulmonis
* Tsukamurella inchonensis
* Tsukamurella strandjordae

[Classification]
* Human diseases in ICD-11 classification > 01 Certain infectious or parasitic diseases > Mycobacterial diseases > 1B2Z  Mycobacterial diseases, unspecified
* Genome-based classification of infectious diseases > Bacterial infections > Infections caused by actinobacteria

[Comment]
* Tsukamurella spp. are resistant to cefoxitin, ampicillin, and amoxicillin/clavulanic acid.

[Cross-references]
* ICD-11: 1B2Z

[References]
* Bouza E et al. Tsukamurella: a cause of catheter-related bloodstream infections. Eur J Clin Microbiol Infect Dis 28:203-10 (2009) doi:10.1007/s10096-008-0607-2
* Schwartz MA et al. Central venous catheter-related bacteremia due to Tsukamurella species in the immunocompromised host: a case series and review of the literature. Clin Infect Dis 35:e72-7 (2002) doi:10.1086/342561
